bisperoxovanadium
Mus musculus, Comparative Toxicogenomics Database, MeSH C472777

Bisperoxovanadium results in increased expression of protein:
- Kit, Lamp2 (PMID 17601985)

Bisperoxovanadium results in increased phosphorylation of protein:
- Nfkbia (PMID 17601985)

Bisperoxovanadium results in increased localization of protein:
- Rela (PMID 17601985)
